Text mining of the figure suggests these Homo sapiens genes: RHEB, TSC2, TSC1, TLR4, IFNG, GCLC

Caption: Host-directed therapeutic mechanisms of metformin, rapamycin, and glutathione (GSH) in enhancing immunity against Mycobacterium tuberculosis. Positive signs (+) indicate enhancement, Flat head arrows indicate inhibition. Crosses (x) over flat head arrows indicate loss of inhibition. Metformin promotes phagosome–lysosome fusion and autophagy, enhancing intracellular bacterial clearance. Rapamycin inhibits the mTORC1 pathway, suppressing protein synthesis and promoting autophagy via TSC1/2–Rheb signaling. Glutathione (GSH), through its reduced (L-GSH) and oxidized forms, modulates oxidative stress by scavenging reactive oxygen species (ROS), supported by enzymes like GCLC and GR. Together, these agents amplify IFN-γ and TNF-α mediated immune responses and regulate redox balance to contain infection. Created in BioRender. Sasaninia, K. (2025). https://BioRender.com/7ss6pc1 (accessed on 3 July 2025)
Paper: Overcoming Treatment Challenges in HIV-Associated Mycobacterial Diseases: New Therapeutic Frontiers. Omid Nikjeh, et al. Int J Mol Sci. 2025 Nov;26(21). PMC12609301, F2
Pathway figure: Host-directed therapeutic mechanisms of metformin, rapamycin, and glutathione (GSH) in enhancing immunity against Mycobacterium tuberculosis
